MNXR158298: Palmitoyl Coenzyme A Hydrolase

Reaction: gadoleic acid + CoA = (9Z)-eicosenoyl-CoA + H2O
Mass and charge balanced.
Compounds:
- gadoleic acid (MNXM54093; chebi:32419), C20H38O2, charge 0, SMILES CCCCCCCCCC/C=C\CCCCCCCC(=O)O
- CoA (MNXM727276; chebi:57287), C21H32N7O16P3S, charge -4, SMILES CC(C)(COP(=O)([O-])OP(=O)([O-])OC[C@H]1O[C@@H](N2C=NC3=C2N=CN=C3N)[C@H](O)[C@@H]1OP(=O)([O-])[O-])[C@@H](O)C(=O)NCCC(=O)NCCS
- (9Z)-eicosenoyl-CoA (MNXM744567; chebi:232891), C41H68N7O17P3S, charge -4, SMILES CCCCCCCCCC/C=C\CCCCCCCC(=O)SCCNC(=O)CCNC(=O)[C@H](O)C(C)(C)COP(=O)([O-])OP(=O)([O-])OC[C@H]1O[C@@H](N2C=NC3=C2N=CN=C3N)[C@H](O)[C@@H]1OP(=O)([O-])[O-]
- H2O (WATER; mnx:WATER), H2O, charge 0, SMILES [H]O[H]

The same reaction in each source database:
- BiGG HMR_0298 (Palmitoyl Coenzyme A Hydrolase): Coenzyme A + H+ + 9Z-Eicosenoic Acid = H2O H2O + 9Z-Eicosenoyl Coenzyme A
- VMH HMR_0298: Water + 9Z-Eicosenoyl Coenzyme A => h + Coenzyme A + 9Z-eicosenoic acid
